Data on one enzyme class from the literature (BRENDA)
Reaction: tylactone + dTDP-alpha-D-mycaminose = dTDP + 5-O-beta-D-mycaminosyltylactone
Substrates and products in Streptomyces fradiae: tylactone + dTDP-D-mycaminose -> dTDP + 5-O-beta-D-mycaminosyltylactone (the product of gene tylM2 is the glycosyltansferase that adds mycaminose to the 5-hydroxyl group of tylactone) [Gandecha 1997]; tylactone + dTDP-D-desosaminose -> dTDP + 5-O-desosaminyl-tylactone [Gaisser 2000]
Function in Streptomyces fradiae: physiological function (targeted disruption of the gene encoding mycaminosyltransferase does not lead to the accumulation of tylactone under conditions that normally favour tylosin production. Instead, the synthesis of tylactone is virtually abolished. Tylosin production is restored atabout 10% of the wild-type level when othe gene is re-introduced into the disrupted strain. When glycosylated precursors of tylosin are fed to the disrupted strain, they are converted to tylosin, however, tylactone also accumulates under such conditions) [Fish 1997]; physiological function (expression of the mycaminosyltransferase TylM2 from Streptomyces fradiae in Saccharopolyspora erythraea SGT2 lacking both eryBV and eryCIII genes encoding the respective glycosyltransferase genes and glycosyltransferase OleG2. Feeding of the resulting strain with the 16-membered aglycone tylactone, the normal TylM2 substrate, leads to formation of a new hybrid glycoside; 5-O-desosaminyl-tylactone) [Gaisser 2000]
Subunits in Streptomyces fradiae: x * 48640, calculated [Gandecha 1997]
Molecular weight in Streptomyces fradiae: 48640 Da (x * 48640, calculated) [Gandecha 1997]

Enzyme: EC 2.4.1.316: tylactone mycaminosyltransferase.
Class: Transferases > Glycosyltransferases > Hexosyltransferases
Synonyms: TylM2
KEGG pathways: Biosynthesis of 12-, 14- and 16-membered macrolides; Biosynthesis of secondary metabolites
MetaCyc pathways: rosamicin biosynthesis; tylosin biosynthesis
Protein in Streptomyces fradiae: studied in [Gandecha 1997, Fish 1997, Gaisser 2000]
Names used in Streptomyces fradiae: TylM2 [Gandecha 1997]

References:
[Gandecha 1997] Gandecha, A.R.; Large, S.L.; Cundliffe, E. Analysis of four tylosin biosynthetic genes from the tylLM region of the Streptomyces fradiae genome (1997), Gene, 184, 197-203.
[Fish 1997] Fish, S.A.; Cundliffe, E. Stimulation of polyketide metabolism in Streptomyces fradiae by tylosin and its glycosylated precursors (1997), Microbiology, 143, 3871-3876.
[Gaisser 2000] Gaisser, S.; Reather, J.; Wirtz, G.; Kellenberger, L.; Staunton, J.; Leadlay, P.F. A defined system for hybrid macrolide biosynthesis in Saccharopolyspora erythraea (2000), Mol. Microbiol., 36, 391-401.